A KEGG reference pathway (all organisms) (part 1 of 3)

Reaction sequence 1
Step 1: Acetyl-CoA => Malonyl-CoA. Reaction R00742: ATP + Acetyl-CoA + HCO3- <=> ADP + Orthophosphate + Malonyl-CoA [EC 6.4.1.2]. Catalysed by acetyl-CoA carboxylase, biotin carboxylase subunit (accC, K01961); acetyl-CoA carboxylase carboxyl transferase subunit alpha (accA, K01962); acetyl-CoA carboxylase carboxyl transferase subunit beta (accD, K01963); acetyl-CoA/propionyl-CoA carboxylase (K01964); acetyl-CoA carboxylase biotin carboxyl carrier protein (accB, bccP, K02160); acetyl-CoA/propionyl-CoA/long-chain acyl-CoA carboxylase, biotin carboxylase, biotin carboxyl carrier protein (bccA, pccA, K11263); acetyl-CoA/propionyl-CoA carboxylase (K15036); biotin carboxyl carrier protein (K15037); acetyl-CoA/propionyl-CoA carboxylase carboxyl transferase subunit (accD6, K18472); acetyl-CoA/propionyl-CoA carboxylase carboxyl transferase subunit (pccB, K19312); acetyl-CoA/propionyl-CoA carboxylase, PccX subunit (pccX, K22568).
Step 2: Malonyl-CoA => 3-Oxopropanoate. Reaction R00740: 3-Oxopropanoate + CoA + NADP+ <=> Malonyl-CoA + NADPH + H+ [EC 1.2.1.75]. Catalysed by malonyl-CoA reductase / 3-hydroxypropionate dehydrogenase (NADP+) (mcr, K14468); malonyl-CoA/succinyl-CoA reductase (NADPH) (K15017).
Step 3: 3-Oxopropanoate => 3-Hydroxypropanoate. Reaction R09289: 3-Hydroxypropanoate + NADP+ <=> 3-Oxopropanoate + NADPH + H+ [EC 1.1.1.298, 1.1.1.-]. Catalysed by malonyl-CoA reductase / 3-hydroxypropionate dehydrogenase (NADP+) (mcr, K14468); 3-hydroxypropionate dehydrogenase (NADP+) (K15039).
Step 4: 3-Hydroxypropanoate => 3-Hydroxypropionyl-CoA. Reaction R09286: 3-Hydroxypropionyl-CoA + Diphosphate + AMP <=> 3-Hydroxypropanoate + CoA + ATP [EC 6.2.1.36]. Catalysed by acrylyl-CoA reductase (NADPH) / 3-hydroxypropionyl-CoA dehydratase / 3-hydroxypropionyl-CoA synthetase (K14469); 3-hydroxypropionyl-coenzyme A synthetase (K15018).
Step 5: 3-Hydroxypropionyl-CoA => Propenoyl-CoA. Reaction R03045: 3-Hydroxypropionyl-CoA <=> Propenoyl-CoA + H2O [EC 4.2.1.116, 4.2.1.17, 4.2.1.-]. Catalysed by 3-hydroxyacyl-CoA dehydrogenase / enoyl-CoA hydratase / 3-hydroxybutyryl-CoA epimerase (fadJ, K01782); 3-hydroxyacyl-CoA dehydrogenase / enoyl-CoA hydratase / 3-hydroxybutyryl-CoA epimerase / enoyl-CoA isomerase (fadB, K01825); enoyl-CoA hydratase (ECHS1, K07511); acrylyl-CoA reductase (NADPH) / 3-hydroxypropionyl-CoA dehydratase / 3-hydroxypropionyl-CoA synthetase (K14469); multifunctional beta-oxidation protein (FOX2, K14729); 3-hydroxypropionyl-coenzyme A dehydratase (K15019).
Step 6: Propenoyl-CoA => Propanoyl-CoA. Reaction R00919: Propanoyl-CoA + NADP+ <=> Propenoyl-CoA + NADPH + H+ [EC 1.3.1.84, 1.3.1.-]. Catalysed by acrylyl-CoA reductase (NADPH) / 3-hydroxypropionyl-CoA dehydratase / 3-hydroxypropionyl-CoA synthetase (K14469); acryloyl-coenzyme A reductase (K15020).
Step 7: Propanoyl-CoA => (S)-Methylmalonyl-CoA. Reaction R01859: ATP + Propanoyl-CoA + HCO3- <=> ADP + Orthophosphate + (S)-Methylmalonyl-CoA [EC 6.4.1.3]. Catalysed by acetyl-CoA/propionyl-CoA carboxylase (K01964); propionyl-CoA carboxylase alpha subunit (PCCA, pccA, K01965); propionyl-CoA carboxylase beta subunit (PCCB, pccB, K01966); acetyl-CoA/propionyl-CoA/long-chain acyl-CoA carboxylase, biotin carboxylase, biotin carboxyl carrier protein (bccA, pccA, K11263); acetyl-CoA/propionyl-CoA carboxylase (K15036); biotin carboxyl carrier protein (K15037); propionyl-CoA carboxylase (K15052); acetyl-CoA/propionyl-CoA carboxylase carboxyl transferase subunit (accD6, K18472); acetyl-CoA/propionyl-CoA carboxylase carboxyl transferase subunit (pccB, K19312); acetyl-CoA/propionyl-CoA carboxylase, PccX subunit (pccX, K22568); propionyl-CoA/long-chain acyl-CoA carboxylase carboxyl transferase subunit (accD5, K27094); acyl-CoA carboxylase epsilon subunit (accE5, accE, K27095).
Step 8: (S)-Methylmalonyl-CoA => (R)-Methylmalonyl-CoA. Reaction R02765: (R)-Methylmalonyl-CoA <=> (S)-Methylmalonyl-CoA [EC 5.1.99.1]. Catalysed by methylmalonyl-CoA/ethylmalonyl-CoA epimerase (MCEE, epi, K05606).
Step 9: Reaction R00833: (R)-Methylmalonyl-CoA <=> Succinyl-CoA [EC 5.4.99.2]. Catalysed by methylmalonyl-CoA mutase (MUT, K01847); methylmalonyl-CoA mutase, N-terminal domain (mcmA1, K01848); methylmalonyl-CoA mutase, C-terminal domain (mcmA2, K01849).
Step 10: Succinyl-CoA <=> Succinate. Reaction R00406: Succinyl-CoA + (S)-Malate <=> Succinate + L-Malyl-CoA [EC 2.8.3.22]. Catalysed by succinyl-CoA:(S)-malate CoA-transferase subunit A (smtA1, K14471); succinyl-CoA:(S)-malate CoA-transferase subunit B (smtB, K14472).
Step 11: Succinate <=> Fumarate. Reaction R02164: Quinone + Succinate <=> Hydroquinone + Fumarate [EC 1.3.5.1]. Catalysed by succinate dehydrogenase (ubiquinone) flavoprotein subunit (SDHA, SDH1, K00234); succinate dehydrogenase (ubiquinone) iron-sulfur subunit (SDHB, SDH2, K00235); succinate dehydrogenase (ubiquinone) cytochrome b560 subunit (SDHC, SDH3, K00236); succinate dehydrogenase (ubiquinone) membrane anchor subunit (SDHD, SDH4, K00237); succinate dehydrogenase flavoprotein subunit (sdhA, frdA, K00239); succinate dehydrogenase iron-sulfur subunit (sdhB, frdB, K00240); succinate dehydrogenase cytochrome b subunit (sdhC, frdC, K00241); succinate dehydrogenase membrane anchor subunit (sdhD, frdD, K00242); succinate dehydrogenase flavoprotein subunit (frdA, K00244); succinate dehydrogenase iron-sulfur subunit (frdB, K00245); succinate dehydrogenase subunit C (frdC, K00246); succinate dehydrogenase subunit D (frdD, K00247); succinate dehydrogenase subunit D (sdhD, frdD, K18859); succinate dehydrogenase subunit D (sdhD, frdD, K18860); succinate dehydrogenase (ubiquinone) subunit 4 (SDH4, K25801).
Step 12: Fumarate <=> (S)-Malate. Reaction R01082: (S)-Malate <=> Fumarate + H2O [EC 4.2.1.2]. Catalysed by fumarate hydratase, class I (fumA, fumB, K01676); fumarate hydratase subunit alpha (fumA, K01677); fumarate hydratase subunit beta (fumB, K01678); fumarate hydratase, class II (fumC, FH, K01679).
Step 13: (S)-Malate <=> L-Malyl-CoA. Reaction R00406 (smtA1, smtB), as in step 10 of reaction sequence 1.
Step 14: Reaction R00473: L-Malyl-CoA <=> Acetyl-CoA + Glyoxylate [EC 4.1.3.24]. Catalysed by malyl-CoA/(S)-citramalyl-CoA lyase (mcl, K08691); bifunctional (S)-malyl-CoA lyase/thioesterase (aceB, K19282).
Step 15: From the product of step 6: Propanoyl-CoA <=> L-erythro-3-Methylmalyl-CoA. Reaction R00934: Propanoyl-CoA + Glyoxylate <=> L-erythro-3-Methylmalyl-CoA [EC 4.1.3.24]. Catalysed by malyl-CoA/(S)-citramalyl-CoA lyase (mcl, K08691); beta-methylmalyl-CoA/(S)-malyl-CoA lyase (mcl, K19281).
Step 16: L-erythro-3-Methylmalyl-CoA <=> 2-Methylfumaryl-CoA. Reaction R05076: L-erythro-3-Methylmalyl-CoA <=> 2-Methylfumaryl-CoA + H2O [EC 4.2.1.148]. Catalysed by 2-methylfumaryl-CoA hydratase (mch, mcd, K14449).
Step 17: Reaction R09283: 2-Methylfumaryl-CoA <=> 3-Methylfumaryl-CoA [EC 5.4.1.3]. Catalysed by 2-methylfumaryl-CoA isomerase (mct, K14470).
Step 18: 3-Methylfumaryl-CoA => (3S)-Citramalyl-CoA. Reaction R09282: 3-Methylfumaryl-CoA + H2O <=> (3S)-Citramalyl-CoA [EC 4.2.1.153]. Catalysed by 3-methylfumaryl-CoA hydratase (meh, K09709).
Step 19: Reaction R00237: (3S)-Citramalyl-CoA <=> Acetyl-CoA + Pyruvate [EC 4.1.3.25]. Catalysed by malyl-CoA/(S)-citramalyl-CoA lyase (mcl, K08691).

Reaction sequence 2
Step 1: Acetyl-CoA => Malonyl-CoA. Reaction R00742 (accC, accA, accD, acetyl-CoA/propionyl-CoA carboxylase, accB, bccA, biotin carboxyl carrier protein, accD6, pccB, pccX), as in step 1 of reaction sequence 1.
Step 2: Malonyl-CoA => 3-Oxopropanoate. Reaction R00740 (mcr, malonyl-CoA/succinyl-CoA reductase (NADPH)), as in step 2 of reaction sequence 1.
Step 3: 3-Oxopropanoate => 3-Hydroxypropanoate. Reaction R09289 (mcr, 3-hydroxypropionate dehydrogenase (NADP+)), as in step 3 of reaction sequence 1.
Step 4: 3-Hydroxypropanoate => 3-Hydroxypropionyl-CoA. Reaction R09286 (acrylyl-CoA reductase (NADPH) / 3-hydroxypropionyl-CoA dehydratase / 3-hydroxypropionyl-CoA synthetase, 3-hydroxypropionyl-coenzyme A synthetase), as in step 4 of reaction sequence 1.
Step 5: 3-Hydroxypropionyl-CoA => Propenoyl-CoA. Reaction R03045 (fadJ, fadB, ECHS1, acrylyl-CoA reductase (NADPH) / 3-hydroxypropionyl-CoA dehydratase / 3-hydroxypropionyl-CoA synthetase, FOX2, 3-hydroxypropionyl-coenzyme A dehydratase), as in step 5 of reaction sequence 1.
Step 6: Propenoyl-CoA => Propanoyl-CoA. Reaction R00919 (acrylyl-CoA reductase (NADPH) / 3-hydroxypropionyl-CoA dehydratase / 3-hydroxypropionyl-CoA synthetase, acryloyl-coenzyme A reductase), as in step 6 of reaction sequence 1.
Step 7: Propanoyl-CoA => (S)-Methylmalonyl-CoA. Reaction R01859 (acetyl-CoA/propionyl-CoA carboxylase, PCCA, PCCB, bccA, biotin carboxyl carrier protein, propionyl-CoA carboxylase, accD6, pccB, pccX, accD5, accE5), as in step 7 of reaction sequence 1.
Step 8: (S)-Methylmalonyl-CoA => (R)-Methylmalonyl-CoA. Reaction R02765 (MCEE), as in step 8 of reaction sequence 1.
Step 9: (R)-Methylmalonyl-CoA => Succinyl-CoA. Reaction R00833 (MUT, mcmA1, mcmA2), as in step 9 of reaction sequence 1.
Step 10: Succinyl-CoA => Succinate semialdehyde. Reaction R09280: Succinyl-CoA + NADPH + H+ <=> Succinate semialdehyde + NADP+ + CoA [EC 1.2.1.76]. Catalysed by malonyl-CoA/succinyl-CoA reductase (NADPH) (K15017); succinyl-CoA reductase (K15038); succinate-semialdehyde dehydrogenase (sucD, K18119).
Step 11: Succinate semialdehyde <=> 4-Hydroxybutanoic acid. Reaction R09281: 4-Hydroxybutanoic acid + NADP+ <=> Succinate semialdehyde + H+ + NADPH [EC 1.1.1.-]. Catalysed by succinate semialdehyde reductase (NADPH) (K14465); glyoxylate/succinic semialdehyde reductase (GLYR, K18121).
Step 12: 4-Hydroxybutanoic acid => 4-Hydroxybutyryl-CoA. Reaction R09279: 4-Hydroxybutanoic acid + ATP + CoA <=> 4-Hydroxybutyryl-CoA + AMP + Diphosphate [EC 6.2.1.40]. Catalysed by 4-hydroxybutyrate---CoA ligase (AMP-forming) (K14466); 4-hydroxybutyrate---CoA ligase (AMP-forming) (4hbl, K14467); 4-hydroxybutyrate---CoA ligase (AMP-forming) (K18861); 4-hydroxybutyrate---CoA ligase (AMP-forming) (K25774).
Step 13: 4-Hydroxybutyryl-CoA <=> Crotonoyl-CoA. Reaction R10782: 4-Hydroxybutyryl-CoA <=> Crotonoyl-CoA + H2O [EC 4.2.1.120]. Catalysed by 4-hydroxybutyryl-CoA dehydratase / vinylacetyl-CoA-Delta-isomerase (abfD, K14534).
Step 14: Crotonoyl-CoA <=> (S)-3-Hydroxybutanoyl-CoA. Reaction R03026: (S)-3-Hydroxybutanoyl-CoA <=> Crotonoyl-CoA + H2O [EC 4.2.1.150, 4.2.1.17]. Catalysed by short-chain-enoyl-CoA hydratase (crt, K01715); 3-hydroxyacyl-CoA dehydrogenase / enoyl-CoA hydratase / 3-hydroxybutyryl-CoA epimerase (fadJ, K01782); 3-hydroxyacyl-CoA dehydrogenase / enoyl-CoA hydratase / 3-hydroxybutyryl-CoA epimerase / enoyl-CoA isomerase (fadB, K01825); enoyl-CoA hydratase (ECHS1, K07511); enoyl-CoA hydratase / 3-hydroxyacyl-CoA dehydrogenase (K15016).
Step 15: (S)-3-Hydroxybutanoyl-CoA <=> Acetoacetyl-CoA. Reaction R01975: (S)-3-Hydroxybutanoyl-CoA + NAD+ <=> Acetoacetyl-CoA + NADH + H+ [EC 1.1.1.35]. Catalysed by 3-hydroxyacyl-CoA dehydrogenase / enoyl-CoA hydratase / 3-hydroxybutyryl-CoA epimerase (fadJ, K01782); 3-hydroxyacyl-CoA dehydrogenase / enoyl-CoA hydratase / 3-hydroxybutyryl-CoA epimerase / enoyl-CoA isomerase (fadB, K01825); 3-hydroxyacyl-CoA dehydrogenase (fadN, K07516); enoyl-CoA hydratase / 3-hydroxyacyl-CoA dehydrogenase (K15016).
Step 16: Acetoacetyl-CoA <=> Acetyl-CoA. Reaction R00238: 2 Acetyl-CoA <=> CoA + Acetoacetyl-CoA [EC 2.3.1.16, 2.3.1.9]. Catalysed by acetyl-CoA C-acetyltransferase (ACAT, atoB, K00626).

Reaction sequence 3
Step 1: Acetyl-CoA <=> Pyruvate. Reaction R01196: 2 Reduced ferredoxin + Acetyl-CoA + CO2 + 2 H+ <=> 2 Oxidized ferredoxin + Pyruvate + CoA [EC 1.2.7.1, 1.2.7.11]. Catalysed by pyruvate ferredoxin oxidoreductase alpha subunit (porA, K00169); pyruvate ferredoxin oxidoreductase beta subunit (porB, K00170); pyruvate ferredoxin oxidoreductase delta subunit (porD, K00171); pyruvate ferredoxin oxidoreductase gamma subunit (porC, porG, K00172); 2-oxoglutarate/2-oxoacid ferredoxin oxidoreductase subunit alpha (korA, oorA, K00174); 2-oxoglutarate/2-oxoacid ferredoxin oxidoreductase subunit beta (korB, oorB, K00175); 2-oxoisovalerate/pyruvate ferredoxin oxidoreductase gamma subunit (vorG, porG, K00189); pyruvate-ferredoxin/flavodoxin oxidoreductase (por, nifJ, K03737).
Step 2: Pyruvate => Phosphoenolpyruvate. Reaction R00199: ATP + Pyruvate + H2O <=> AMP + Phosphoenolpyruvate + Orthophosphate [EC 2.7.9.2]. Catalysed by pyruvate, water dikinase (pps, ppsA, K01007).
Step 3: Phosphoenolpyruvate => Oxaloacetate. Reaction R00345: Orthophosphate + Oxaloacetate <=> H2O + Phosphoenolpyruvate + CO2 [EC 4.1.1.31]. Catalysed by phosphoenolpyruvate carboxylase (ppc, K01595).
Step 4: Oxaloacetate <=> (S)-Malate. Reaction R00342: (S)-Malate + NAD+ <=> Oxaloacetate + NADH + H+ [EC 1.1.1.299, 1.1.1.37]. Catalysed by malate dehydrogenase (mdh, K00024); malate dehydrogenase (MDH1, K00025); malate dehydrogenase (MDH2, K00026).
Step 5: (S)-Malate <=> Fumarate. Reaction R01082 (fumA, fumB, fumC), as in step 12 of reaction sequence 1.
Step 6: Fumarate <=> Succinate. Reaction R02164 (SDHA, SDHB, SDHC, SDHD, sdhA, sdhB, sdhC, sdhD, frdA, frdB, frdC, frdD, SDH4), as in step 11 of reaction sequence 1.
Step 7: Succinate <=> Succinyl-CoA. Reaction R00405: ATP + Succinate + CoA <=> ADP + Orthophosphate + Succinyl-CoA [EC 6.2.1.5]. Catalysed by succinyl-CoA synthetase alpha subunit (sucD, K01902); succinyl-CoA synthetase beta subunit (sucC, K01903).
Step 8: Succinyl-CoA => Succinate semialdehyde. Reaction R09280 (malonyl-CoA/succinyl-CoA reductase (NADPH), succinyl-CoA reductase, sucD), as in step 10 of reaction sequence 2.
Step 9: Succinate semialdehyde <=> 4-Hydroxybutanoic acid. Reaction R09281 (succinate semialdehyde reductase (NADPH), GLYR), as in step 11 of reaction sequence 2.
Step 10: 4-Hydroxybutanoic acid => 4-Hydroxybutyryl-CoA. Reaction R09279 (4-hydroxybutyrate---CoA ligase (AMP-forming), 4hbl), as in step 12 of reaction sequence 2.
Step 11: 4-Hydroxybutyryl-CoA <=> Crotonoyl-CoA. Reaction R10782 (abfD), as in step 13 of reaction sequence 2.
Step 12: Crotonoyl-CoA <=> (S)-3-Hydroxybutanoyl-CoA. Reaction R03026 (crt, fadJ, fadB, ECHS1, enoyl-CoA hydratase / 3-hydroxyacyl-CoA dehydrogenase), as in step 14 of reaction sequence 2.
Step 13: (S)-3-Hydroxybutanoyl-CoA <=> Acetoacetyl-CoA. Reaction R01975 (fadJ, fadB, fadN, enoyl-CoA hydratase / 3-hydroxyacyl-CoA dehydrogenase), as in step 15 of reaction sequence 2.
Step 14: Acetoacetyl-CoA <=> Acetyl-CoA. Reaction R00238 (ACAT), as in step 16 of reaction sequence 2.

Reaction sequence 4
Step 1: Acetyl-CoA <=> Acetoacetyl-CoA. Reaction R00238 (ACAT), as in step 16 of reaction sequence 2.
Step 2: Acetoacetyl-CoA <=> (R)-3-Hydroxybutanoyl-CoA. Reaction R01977: (R)-3-Hydroxybutanoyl-CoA + NADP+ <=> Acetoacetyl-CoA + NADPH + H+ [EC 1.1.1.36]. Catalysed by acetoacetyl-CoA reductase (phbB, K00023).
Step 3: (R)-3-Hydroxybutanoyl-CoA <=> Crotonoyl-CoA. Reaction R03027: (R)-3-Hydroxybutanoyl-CoA <=> Crotonoyl-CoA + H2O [EC 4.2.1.55]. Catalysed by 3-hydroxybutyryl-CoA dehydratase (croR, K17865).
Step 4: Crotonoyl-CoA => (2S)-Ethylmalonyl-CoA. Reaction R09291: (2S)-Ethylmalonyl-CoA + NADP+ <=> Crotonoyl-CoA + CO2 + NADPH + H+ [EC 1.3.1.85]. Catalysed by crotonyl-CoA carboxylase/reductase (ccr, K14446).
Step 5: Reaction R09979: (2S)-Ethylmalonyl-CoA <=> (2R)-Ethylmalonyl-CoA [EC 5.1.99.1]. Catalysed by methylmalonyl-CoA/ethylmalonyl-CoA epimerase (MCEE, epi, K05606).
Step 6: Reaction R09292: (2R)-Ethylmalonyl-CoA <=> (2S)-Methylsuccinyl-CoA [EC 5.4.99.63]. Catalysed by ethylmalonyl-CoA mutase (ecm, K14447).
Step 7: (2S)-Methylsuccinyl-CoA => 2-Methylfumaryl-CoA. Reaction R09293: (2S)-Methylsuccinyl-CoA + Electron-transferring flavoprotein <=> 2-Methylfumaryl-CoA + Reduced electron-transferring flavoprotein [EC 1.3.8.12]. Catalysed by (2S)-methylsuccinyl-CoA dehydrogenase (mcd, K14448).
Step 8: 2-Methylfumaryl-CoA <=> L-erythro-3-Methylmalyl-CoA. Reaction R05076 (mch), as in step 16 of reaction sequence 1.
Step 9: L-erythro-3-Methylmalyl-CoA <=> Propanoyl-CoA + Glyoxylate. Reaction R00934 (mcl), as in step 15 of reaction sequence 1.
Step 10: Glyoxylate <=> L-Malyl-CoA. Reaction R00473 (mcl, aceB), as in step 14 of reaction sequence 1.
Step 11: L-Malyl-CoA => (S)-Malate. Reaction R10612: L-Malyl-CoA + H2O <=> (S)-Malate + CoA [EC 3.1.2.30]. Catalysed by (3S)-malyl-CoA thioesterase (mcl2, K14451); bifunctional (S)-malyl-CoA lyase/thioesterase (aceB, K19282).
Step 12: From the product of step 9: Propanoyl-CoA => (S)-Methylmalonyl-CoA. Reaction R01859 (acetyl-CoA/propionyl-CoA carboxylase, PCCA, PCCB, bccA, biotin carboxyl carrier protein, propionyl-CoA carboxylase, accD6, pccB, pccX, accD5, accE5), as in step 7 of reaction sequence 1.
Step 13: (S)-Methylmalonyl-CoA => (R)-Methylmalonyl-CoA. Reaction R02765 (MCEE), as in step 8 of reaction sequence 1.
Step 14: (R)-Methylmalonyl-CoA => Succinyl-CoA. Reaction R00833 (MUT, mcmA1, mcmA2), as in step 9 of reaction sequence 1.

Reaction sequence 5
Step 1: CO2 + D-Ribulose 1,5-bisphosphate => 3-Phospho-D-glycerate. Reaction R00024: D-Ribulose 1,5-bisphosphate + CO2 + H2O <=> 2 3-Phospho-D-glycerate [EC 4.1.1.39]. Catalysed by ribulose-bisphosphate carboxylase large chain (rbcL, cbbL, K01601); ribulose-bisphosphate carboxylase small chain (rbcS, cbbS, K01602).
Step 2: 3-Phospho-D-glycerate <=> 3-Phospho-D-glyceroyl phosphate. Reaction R01512: ATP + 3-Phospho-D-glycerate <=> ADP + 3-Phospho-D-glyceroyl phosphate [EC 2.7.2.3]. Catalysed by phosphoglycerate kinase (PGK, pgk, K00927).
Step 3: 3-Phospho-D-glyceroyl phosphate <=> D-Glyceraldehyde 3-phosphate. Reaction R01061: D-Glyceraldehyde 3-phosphate + Orthophosphate + NAD+ <=> 3-Phospho-D-glyceroyl phosphate + NADH + H+ [EC 1.2.1.12, 1.2.1.59]. Catalysed by glyceraldehyde 3-phosphate dehydrogenase (phosphorylating) (GAPDH, gapA, K00134); glyceraldehyde-3-phosphate dehydrogenase (NAD(P)+) (phosphorylating) (gap2, gapB, K00150). Alternatively: Reaction R01063: D-Glyceraldehyde 3-phosphate + Orthophosphate + NADP+ <=> 3-Phospho-D-glyceroyl phosphate + NADPH + H+ [EC 1.2.1.13, 1.2.1.59]. Catalysed by glyceraldehyde-3-phosphate dehydrogenase (NAD(P)+) (phosphorylating) (gap2, gapB, K00150); glyceraldehyde-3-phosphate dehydrogenase (NADP+) (phosphorylating) (GAPA, K05298).
Step 4: Reaction R01015: D-Glyceraldehyde 3-phosphate <=> Glycerone phosphate [EC 5.3.1.1]. Catalysed by triosephosphate isomerase (TIM) (TPI, tpiA, K01803).
Step 5: D-Glyceraldehyde 3-phosphate + Glycerone phosphate <=> D-Fructose 1,6-bisphosphate. Reaction R01068: D-Fructose 1,6-bisphosphate <=> Glycerone phosphate + D-Glyceraldehyde 3-phosphate [EC 4.1.2.13]. Catalysed by fructose 1,6-bisphosphate aldolase/phosphatase (fbp, K01622); fructose-bisphosphate aldolase, class I (ALDO, K01623); fructose-bisphosphate aldolase, class II (FBA, fbaA, K01624); fructose-bisphosphate aldolase, class I (fbaB, K11645); fructose-bisphosphate aldolase / 6-deoxy-5-ketofructose 1-phosphate synthase (K16305); fructose-bisphosphate aldolase / 2-amino-3,7-dideoxy-D-threo-hept-6-ulosonate synthase (K16306).
Step 6: D-Fructose 1,6-bisphosphate => D-Fructose 6-phosphate. Reaction R00762: D-Fructose 1,6-bisphosphate + H2O <=> D-Fructose 6-phosphate + Orthophosphate [EC 3.1.3.11]. Catalysed by fructose-1,6-bisphosphatase I / sedoheptulose-1,7-bisphosphatase (fbp-SEBP, K01086); fructose 1,6-bisphosphate aldolase/phosphatase (fbp, K01622); fructose-1,6-bisphosphatase II (glpX, K02446); fructose-1,6-bisphosphatase I (FBP, fbp, K03841); fructose-1,6-bisphosphatase II / sedoheptulose-1,7-bisphosphatase (glpX-SEBP, K11532).
Step 7: Reaction R01067: D-Fructose 6-phosphate + D-Glyceraldehyde 3-phosphate <=> D-Erythrose 4-phosphate + D-Xylulose 5-phosphate [EC 2.2.1.1]. Catalysed by transketolase (tktA, tktB, K00615).
Step 8: D-Erythrose 4-phosphate + Glycerone phosphate => Sedoheptulose 1,7-bisphosphate. Reaction R01829: Sedoheptulose 1,7-bisphosphate <=> Glycerone phosphate + D-Erythrose 4-phosphate [EC 4.1.2.13]. Catalysed by fructose-bisphosphate aldolase, class I (ALDO, K01623); fructose-bisphosphate aldolase, class II (FBA, fbaA, K01624); fructose-bisphosphate aldolase, class I (fbaB, K11645).
Step 9: From the product of step 7: D-Erythrose 4-phosphate + D-Fructose 6-phosphate <=> Sedoheptulose 7-phosphate + D-Glyceraldehyde 3-phosphate. Reaction R08575: Sedoheptulose 7-phosphate + D-Glyceraldehyde 3-phosphate <=> D-Erythrose 4-phosphate + D-Fructose 6-phosphate [EC 2.2.1.2]. Catalysed by transaldolase (TALDO1, talB, K00616); transaldolase / glucose-6-phosphate isomerase (tal-pgi, K13810).
Step 10: From the product of step 8: Sedoheptulose 1,7-bisphosphate => Sedoheptulose 7-phosphate. Reaction R01845: Sedoheptulose 1,7-bisphosphate + H2O <=> Sedoheptulose 7-phosphate + Orthophosphate [EC 3.1.3.11, 3.1.3.37]. Catalysed by fructose-1,6-bisphosphatase I / sedoheptulose-1,7-bisphosphatase (fbp-SEBP, K01086); sedoheptulose-bisphosphatase (K01100); fructose-1,6-bisphosphatase II / sedoheptulose-1,7-bisphosphatase (glpX-SEBP, K11532).
Step 11: Reaction R01641: Sedoheptulose 7-phosphate + D-Glyceraldehyde 3-phosphate <=> D-Ribose 5-phosphate + D-Xylulose 5-phosphate [EC 2.2.1.1]. Catalysed by transketolase (tktA, tktB, K00615).
Step 12: Reaction R01056: D-Ribose 5-phosphate <=> D-Ribulose 5-phosphate [EC 5.3.1.6]. Catalysed by ribose 5-phosphate isomerase A (rpiA, K01807); ribose 5-phosphate isomerase B (rpiB, K01808).
Step 13: From the product of step 11: D-Xylulose 5-phosphate <=> D-Ribulose 5-phosphate. Reaction R01529: D-Ribulose 5-phosphate <=> D-Xylulose 5-phosphate [EC 5.1.3.1]. Catalysed by ribulose-phosphate 3-epimerase (rpe, RPE, K01783).
Step 14: D-Ribulose 5-phosphate => D-Ribulose 1,5-bisphosphate. Reaction R01523: ATP + D-Ribulose 5-phosphate <=> ADP + D-Ribulose 1,5-bisphosphate [EC 2.7.1.19]. Catalysed by phosphoribulokinase (PRK, prk, K00855); phosphoribulokinase (prkA_B, K28462).

Reaction sequence 6
Step 1: Acetyl-CoA <=> Pyruvate. Reaction R01196 (porA, porB, porD, porC, korA, korB, vorG, por), as in step 1 of reaction sequence 3. Alternatively: Reaction R10866: Pyruvate + CoA + Oxidized flavodoxin <=> Acetyl-CoA + CO2 + Reduced flavodoxin [EC 1.2.8.1, 1.2.7.-]. Catalysed by pyruvate-ferredoxin/flavodoxin oxidoreductase (por, nifJ, K03737); pyruvate synthase (flavodoxin) subunit A (porA, K28726); pyruvate synthase (flavodoxin) subunit B (porB, K28727); pyruvate synthase (flavodoxin) subunit C (porC, K28728); pyruvate synthase (flavodoxin) subunit D (porD, K28729).
Step 2: Pyruvate => Phosphoenolpyruvate. Reaction R00199 (pps), as in step 2 of reaction sequence 3. Alternatively: Reaction R00206: ATP + Pyruvate + Orthophosphate <=> AMP + Phosphoenolpyruvate + Diphosphate [EC 2.7.9.1]. Catalysed by pyruvate, orthophosphate dikinase (ppdK, K01006).
Step 3: Phosphoenolpyruvate => Oxaloacetate. Reaction R00345 (ppc), as in step 3 of reaction sequence 3.
  Alternative to steps 2-3: Pyruvate => Oxaloacetate. Reaction R00344: ATP + Pyruvate + HCO3- <=> ADP + Orthophosphate + Oxaloacetate [EC 6.4.1.1]. Catalysed by pyruvate carboxylase (PC, pyc, K01958); pyruvate carboxylase subunit A (pycA, K01959); pyruvate carboxylase subunit B (pycB, K01960).
Step 4: Oxaloacetate <=> (S)-Malate. Reaction R00342 (mdh, MDH1, MDH2), as in step 4 of reaction sequence 3.
Step 5: (S)-Malate <=> Fumarate. Reaction R01082 (fumA, fumB, fumC), as in step 12 of reaction sequence 1.
Step 6: Fumarate <=> Succinate. Reaction R02164 (SDHA, SDHB, SDHC, SDHD, sdhA, sdhB, sdhC, sdhD, frdA, frdB, frdC, frdD, SDH4), as in step 11 of reaction sequence 1. Alternatively: Reaction R00402: Succinate + NAD+ <=> Fumarate + NADH + H+ [EC 1.3.1.6]. Catalysed by NADH-dependent fumarate reductase subunit A (frdA, K18556); NADH-dependent fumarate reductase subunit B (frdB, K18557); NADH-dependent fumarate reductase subunit C (frdC, K18558); NADH-dependent fumarate reductase subunit D (frdD, K18559); NADH-dependent fumarate reductase subunit E (frdE, K18560).
Step 7: Succinate <=> Succinyl-CoA. Reaction R00405 (sucD, sucC), as in step 7 of reaction sequence 3.
Step 8: Succinyl-CoA <=> 2-Oxoglutarate. Reaction R01197: 2 Reduced ferredoxin + Succinyl-CoA + CO2 + 2 H+ <=> 2 Oxidized ferredoxin + 2-Oxoglutarate + CoA [EC 1.2.7.11, 1.2.7.3]. Catalysed by 2-oxoglutarate/2-oxoacid ferredoxin oxidoreductase subunit alpha (korA, oorA, K00174); 2-oxoglutarate/2-oxoacid ferredoxin oxidoreductase subunit beta (korB, oorB, K00175); 2-oxoglutarate ferredoxin oxidoreductase subunit delta (korD, oorD, K00176); 2-oxoglutarate ferredoxin oxidoreductase subunit gamma (korC, oorC, K00177).
Step 9: 2-Oxoglutarate <=> Isocitrate. Reaction R00267: Isocitrate + NADP+ <=> 2-Oxoglutarate + CO2 + NADPH + H+ [EC 1.1.1.42]. Catalysed by isocitrate dehydrogenase (IDH1, IDH2, K00031).
Step 10: Isocitrate => cis-Aconitate. Reaction R01900: Isocitrate <=> cis-Aconitate + H2O [EC 4.2.1.3]. Catalysed by aconitate hydratase (ACO, K01681); aconitate hydratase 2 / 2-methylisocitrate dehydratase (acnB, K01682); aconitate hydratase A / 2-methylisocitrate dehydratase (acnA, K27802).
Step 11: cis-Aconitate => Citrate. Reaction R01325: Citrate <=> cis-Aconitate + H2O [EC 4.2.1.3]. Catalysed by aconitate hydratase (ACO, K01681); aconitate hydratase 2 / 2-methylisocitrate dehydratase (acnB, K01682); aconitate hydratase A / 2-methylisocitrate dehydratase (acnA, K27802).
Step 12: Citrate => (3S)-Citryl-CoA. Reaction R01322: ATP + Citrate + CoA <=> ADP + Orthophosphate + (3S)-Citryl-CoA [EC 6.2.1.18]. Catalysed by citryl-CoA synthetase large subunit (ccsA, K15232); citryl-CoA synthetase small subunit (ccsB, K15233).
Step 13: (3S)-Citryl-CoA => Oxaloacetate + Acetyl-CoA. Reaction R00354: (3S)-Citryl-CoA <=> Acetyl-CoA + Oxaloacetate [EC 4.1.3.34]. Catalysed by citryl-CoA lyase (ccl, K15234).
  Alternative to steps 12-13: Citrate <=> Acetyl-CoA. Reaction R00352: ATP + Citrate + CoA <=> ADP + Orthophosphate + Acetyl-CoA + Oxaloacetate [EC 2.3.3.8]. Catalysed by ATP-citrate lyase alpha-subunit (aclA, K15230); ATP-citrate lyase beta-subunit (aclB, K15231).

Reaction sequence 7
Step 1: alpha-D-Glucose => alpha-D-Glucose 6-phosphate. Reaction R01786: ATP + alpha-D-Glucose <=> ADP + alpha-D-Glucose 6-phosphate [EC 2.7.1.1, 2.7.1.2]. Catalysed by hexokinase (HK, K00844); glucokinase (glk, K00845); glucokinase (GCK, K12407); glucokinase (glk, K25026). Alternatively: Reaction R02189: Polyphosphate + alpha-D-Glucose <=> Polyphosphate + alpha-D-Glucose 6-phosphate [EC 2.7.1.63]. Catalysed by polyphosphate glucokinase (ppgK, K00886). Alternatively: Reaction R09085: alpha-D-Glucose + ADP <=> alpha-D-Glucose 6-phosphate + AMP [EC 2.7.1.147]. Catalysed by ADP-dependent phosphofructokinase/glucokinase (pfkC, K00918); ADP-dependent glucokinase (ADPGK, K08074).
Step 2: Reaction R13199: alpha-D-Glucose 6-phosphate <=> D-Fructose 6-phosphate [EC 5.3.1.9]. Catalysed by glucose-6-phosphate isomerase (GPI, pgi, K01810); glucose-6-phosphate isomerase, archaeal (pgi1, K06859); transaldolase / glucose-6-phosphate isomerase (tal-pgi, K13810); glucose/mannose-6-phosphate isomerase (pgi-pmi, K15916).
Step 3: D-Fructose 6-phosphate => D-Fructose 1,6-bisphosphate. Reaction R00756: ATP + D-Fructose 6-phosphate <=> ADP + D-Fructose 1,6-bisphosphate [EC 2.7.1.11]. Catalysed by 6-phosphofructokinase 1 (pfkA, PFK, K00850); 6-phosphofructokinase 2 (pfkB, K16370); ATP-dependent phosphofructokinase / diphosphate-dependent phosphofructokinase (pfk, pfp, K21071); 6-phosphofructokinase (PFK9, K24182). Alternatively: Reaction R05805: ADP + D-Fructose 6-phosphate <=> AMP + D-Fructose 1,6-bisphosphate [EC 2.7.1.146]. Catalysed by ADP-dependent phosphofructokinase/glucokinase (pfkC, K00918).
Step 4: D-Fructose 1,6-bisphosphate <=> Glycerone phosphate + D-Glyceraldehyde 3-phosphate. Reaction R01068 (fbp, ALDO, FBA, fbaB, fructose-bisphosphate aldolase / 6-deoxy-5-ketofructose 1-phosphate synthase, fructose-bisphosphate aldolase / 2-amino-3,7-dideoxy-D-threo-hept-6-ulosonate synthase), as in step 5 of reaction sequence 5.
Step 5: Glycerone phosphate <=> D-Glyceraldehyde 3-phosphate. Reaction R01015 (TPI), as in step 4 of reaction sequence 5.
Step 6: D-Glyceraldehyde 3-phosphate <=> 3-Phospho-D-glyceroyl phosphate. Reaction R01061 (GAPDH, gap2), as in step 3 of reaction sequence 5. Alternatively: Reaction R01063 (gap2, GAPA), as in step 3 of reaction sequence 5.
Step 7: 3-Phospho-D-glyceroyl phosphate <=> 3-Phospho-D-glycerate. Reaction R01512 (PGK), as in step 2 of reaction sequence 5.
  Alternative to steps 6-7: D-Glyceraldehyde 3-phosphate => 3-Phospho-D-glycerate. Reaction R07159: D-Glyceraldehyde 3-phosphate + H2O + 2 Oxidized ferredoxin <=> 3-Phospho-D-glycerate + 2 H+ + 2 Reduced ferredoxin [EC 1.2.7.6]. Catalysed by glyceraldehyde-3-phosphate dehydrogenase (ferredoxin) (gapor, K11389).
Step 8: 3-Phospho-D-glycerate <=> 2-Phospho-D-glycerate. Reaction R01518: 2-Phospho-D-glycerate <=> 3-Phospho-D-glycerate [EC 5.4.2.11, 5.4.2.12]. Catalysed by 2,3-bisphosphoglycerate-dependent phosphoglycerate mutase (PGAM, gpmA, K01834); 2,3-bisphosphoglycerate-independent phosphoglycerate mutase (gpmI, K15633); 2,3-bisphosphoglycerate-dependent phosphoglycerate mutase (gpmB, K15634); 2,3-bisphosphoglycerate-independent phosphoglycerate mutase (apgM, K15635).
Step 9: 2-Phospho-D-glycerate <=> Phosphoenolpyruvate. Reaction R00658: 2-Phospho-D-glycerate <=> Phosphoenolpyruvate + H2O [EC 4.2.1.11]. Catalysed by enolase 1/2/3 (ENO1_2_3, eno, K01689); enolase 4 (ENO4, K27394).

This pathway is Carbon metabolism.
KEGG reference pathway map01200
Class: Pathway map

Carbon metabolism is the most basic aspect of life. This map presents an overall view of central carbon metabolism, where the number of carbons is shown for each compound denoted by a circle, excluding a cofactor (CoA, CoM, THF, or THMPT) that is replaced by an asterisk. The map contains carbon utilization pathways of glycolysis (map00010), pentose phosphate pathway (map00030), and citrate cycle (map00020), and six known carbon fixation pathways (map00710 and map00720) as well as some pathways of methane metabolism (map00680). The six carbon fixation pathways are: (1) reductive pentose phosphate cycle (Calvin cycle) in plants and cyanobacteria that perform oxygenic photosynthesis, (2) reductive citrate cycle in photosynthetic green sulfur bacteria and some chemolithoautotrophs, (3) 3-hydroxypropionate bi-cycle in photosynthetic green nonsulfur bacteria, two variants of 4-hydroxybutyrate pathways in Crenarchaeota called (4) hydroxypropionate-hydroxybutyrate cycle and (5) dicarboxylate-hydroxybutyrate cycle, and (6) reductive acetyl-CoA pathway in methanogenic bacteria.
